# TRIM16 (tripartite motif containing 16)

Organism: Homo sapiens
Source: CollecTRI2
Regulator class: candidate transcription cofactor
Content: signed links from curated resources and from text mining of abstracts (ExTRI2); counts in brackets are statements of an increase or a decrease

Activated targets (16):
- AKT1 (AKT serine/threonine kinase 1): ExTRI2; PMID 33091421
- BGLAP (bone gamma-carboxyglutamate protein): ExTRI2; PMID 33490087
- CASP2 (caspase 2): ExTRI2 (2 up, 0 down); PMID 23404198
- COL1A1 (collagen type I alpha 1 chain): ExTRI2; PMID 33490087
- GLRX3 (glutaredoxin 3): ExTRI2 (3 up, 0 down); PMID 33091421
- IL12B (interleukin 12B): ExTRI2; PMID 23341783
- IL1B (interleukin 1 beta): ExTRI2 (2 up, 0 down); PMID 16575408, 33391467
- NFE2L2 (NFE2 like bZIP transcription factor 2): ExTRI2 (5 up, 0 down); PMID 38154547, 32251645, 30525100, 34436665, 33091421, 31225461
- NUP62 (nucleoporin 62): ExTRI2 (3 up, 0 down); PMID 37977258, 30143514
- RARB (retinoic acid receptor beta): ExTRI2 (2 up, 0 down); PMID 16636064
- RUNX2 (RUNX family transcription factor 2): ExTRI2 (2 up, 0 down); PMID 33490087
- SIX1 (SIX homeobox 1): ExTRI2 (2 up, 0 down); PMID 36504902
- SNCA (synuclein alpha): ExTRI2; PMID 34612142
- TARDBP (TAR DNA binding protein): ExTRI2; PMID 26902425
- TXN (thioredoxin): ExTRI2; PMID 33091421
- YAP1 (Yes1 associated transcriptional regulator): ExTRI2; PMID 38154547

Repressed targets (19):
- APP (amyloid beta precursor protein): ExTRI2; PMID 37357416
- BCL2 (BCL2 apoptosis regulator): ExTRI2; PMID 34452557
- CCDC6 (coiled-coil domain containing 6): ExTRI2; PMID 27737724
- CDH1 (cadherin 1): ExTRI2; PMID 26892350
- CTNNB1 (catenin beta 1): ExTRI2; PMID 34452557
- CYP26A1 (cytochrome P450 family 26 subfamily A member 1): ExTRI2; PMID 19147277
- DES (desmin): ExTRI2, TRRUST (0 up, 2 down); PMID 22009481
- E2F1 (E2F transcription factor 1): ExTRI2, TRRUST (0 up, 5 down); PMID 20729920, 26902425, 22009481
- GLI1 (GLI family zinc finger 1): ExTRI2; PMID 27737724, 26718507
- KEAP1 (kelch like ECH associated protein 1): ExTRI2 (0 up, 3 down); PMID 34436665, 32251645
- MMP2 (matrix metallopeptidase 2): ExTRI2; PMID 27737724
- MMP9 (matrix metallopeptidase 9): ExTRI2; PMID 27737724
- PRDX1 (peroxiredoxin 1): ExTRI2; PMID 35437018
- RB1 (RB transcriptional corepressor 1): ExTRI2; PMID 26902425
- RIPK2 (receptor interacting serine/threonine kinase 2): ExTRI2; PMID 37417356
- SHH (sonic hedgehog signaling molecule): ExTRI2; PMID 27737724
- SMO (smoothened, frizzled class receptor): ExTRI2; PMID 27737724
- VIM (vimentin): ExTRI2, TRRUST (0 up, 4 down); PMID 22009481, 20729920
- ZEB2 (zinc finger E-box binding homeobox 2): ExTRI2; PMID 26892350

Targets with no sign in the literature, given a positive sign by the database's default rules (7):
- CCND1 (cyclin D1): ExTRI2; PMID 23422002, 19147277
- MAP3K14 (mitogen-activated protein kinase kinase kinase 14): ExTRI2; PMID 36504902
- SNAI1 (snail family transcriptional repressor 1): ExTRI2; PMID 34265287
- SQSTM1 (sequestosome 1): ExTRI2; PMID 36851605
- CES1 (carboxylesterase 1): ExTRI2; PMID 19524605
- IFNB1 (interferon beta 1): ExTRI2; PMID 25333256
- CDKN1B (cyclin dependent kinase inhibitor 1B): ExTRI2; PMID 23422002
